Reaction: juvenile hormone III carboxylate + an oxidized flavin + H2O = a reduced flavin + (2E,6E)-farnesoate + O2
Not balanced or not checked.
Compounds:
- juvenile hormone III carboxylate (MNXM3627; chebi:83274), C15H23O3, charge -1, SMILES C/C(=C\C(=O)[O-])CC/C=C(\C)CC[C@H]1OC1(C)C
- an oxidized flavin (MNXM729100; chebi:60531), C12H8N4O2*, charge -1, SMILES [*]N1C2=CC(C)=C(C)C=C2N=C2C(=O)[N-]C(=O)N=C21
- H2O (WATER; mnx:WATER), H2O, charge 0, SMILES [H]O[H]
- a reduced flavin (MNXM728238; chebi:62787), C12H11N4O2*, charge 0, SMILES [*]N1C2=CC(C)=C(C)C=C2NC2=C1NC(=O)NC2=O
- (2E,6E)-farnesoate (MNXM735429; chebi:83276), C15H23O2, charge -1, SMILES CC(C)=CCC/C(C)=C/CC/C(C)=C/C(=O)[O-]
- O2 (MNXM735438; chebi:15379), O2, charge 0, SMILES O=O

The same reaction in each source database:
- MetaCyc: (2E,6E)-farnesoate + dioxygen + a reduced [NADPH-hemoprotein reductase] => juvenile hormone III acid + an oxidized [NADPH-hemoprotein reductase] + H2O

Names: farnesoate epoxidase
EC numbers: 1.14.14.128 (farnesoate epoxidase)
Source identifiers: MetaCyc RXN-11770
MetaNetX MNXR150960
